Pathway: UMP biosynthesis via de novo pathway
Organism: Helicobacter pylori (strain ATCC 700392 / 26695) (Campylobacter pylori)

Class: Pyrimidine metabolism

Sub-pathway: (S)-dihydroorotate from bicarbonate
Step 1 of 3: Carbamoyl phosphate synthase small chain, gene carA (HP_1237), UniProt O25835, EC 6.3.5.5
  hydrogencarbonate + L-glutamine + 2 ATP + H2O = carbamoyl phosphate + L-glutamate + 2 ADP + phosphate + 2 H(+) [RHEA:18633]
  L-glutamine + H2O = L-glutamate + NH4(+) [RHEA:15889]
  Evidence for the pathway: by sequence model
Step 1 of 3: Carbamoyl phosphate synthase large chain, gene carB (HP_0919), UniProt O25577, EC 6.3.4.16, 6.3.5.5
  hydrogencarbonate + L-glutamine + 2 ATP + H2O = carbamoyl phosphate + L-glutamate + 2 ADP + phosphate + 2 H(+) [RHEA:18633]
  hydrogencarbonate + NH4(+) + 2 ATP = carbamoyl phosphate + 2 ADP + phosphate + 2 H(+) [RHEA:18029]
  Cofactors: Mg(2+), Mn(2+)
  Function: Large subunit of the glutamine-dependent carbamoyl phosphate synthetase (CPSase). CPSase catalyzes the formation of carbamoyl phosphate from the ammonia moiety of glutamine, carbonate, and phosphate donated by ATP, constituting the first step of 2 biosynthetic pathways, one leading to arginine and/or urea and the other to pyrimidine nucleotides. The large subunit (synthetase) binds the substrates ammonia (free or transferred from glutamine from the small subunit), hydrogencarbonate and ATP and carries out an ATP-coupled ligase reaction, activating hydrogencarbonate by forming carboxy phosphate which reacts with ammonia to form carbamoyl phosphate.
  Evidence for the pathway: by sequence model
Step 2 of 3: Aspartate carbamoyltransferase catalytic subunit, gene pyrB (HP_1084), UniProt O25716, EC 2.1.3.2
  carbamoyl phosphate + L-aspartate = N-carbamoyl-L-aspartate + phosphate + H(+) [RHEA:20013]
  Evidence for the pathway: by sequence model
Step 3 of 3: Dihydroorotase, gene pyrC (HP_0581), UniProt P56465, EC 3.5.2.3
  (S)-dihydroorotate + H2O = N-carbamoyl-L-aspartate + H(+) [RHEA:24296]
  Cofactors: Zn(2+)
  Function: Catalyzes the reversible cyclization of carbamoyl aspartate to dihydroorotate.
  Evidence for the pathway: by sequence model

Sub-pathway: orotate from (S)-dihydroorotate (quinone route)
Step 1 of 1: Dihydroorotate dehydrogenase (quinone), gene pyrD (HP_1011), UniProt O25655, EC 1.3.5.2
  (S)-dihydroorotate + a quinone = orotate + a quinol [RHEA:30187]
  Cofactors: FMN
  Location: Cell membrane; Peripheral membrane protein

Sub-pathway: UMP from orotate
Step 1 of 2: Orotate phosphoribosyltransferase, gene pyrE (HP_1257), UniProt P56162, EC 2.4.2.10
  orotidine 5'-phosphate + diphosphate = orotate + 5-phospho-alpha-D-ribose 1-diphosphate [RHEA:10380]
  Cofactors: Mg(2+)
  Evidence for the pathway: by sequence model
Step 2 of 2: Orotidine 5'-phosphate decarboxylase, gene pyrF (HP_0005), UniProt P56155, EC 4.1.1.23
  orotidine 5'-phosphate + H(+) = UMP + CO2 [RHEA:11596]
  Function: Catalyzes the decarboxylation of orotidine 5'-monophosphate (OMP) to uridine 5'-monophosphate (UMP).
  Evidence for the pathway: by sequence model
